Equation: a sn-glycero-3-phosphodiester + H2O = an alcohol + sn-glycerol 3-phosphate + H(+)
Left side:
- a sn-glycero-3-phosphodiester [sn-glycerophosphodiester(1−)]: CHEBI:83408; formula C3H7O6PR, charge -1; SMILES *OP(=O)([O-])OC[C@H](O)CO
- H2O [water]: CHEBI:15377; formula H2O, charge 0; SMILES O
Right side:
- an alcohol [alcohol]: CHEBI:30879; formula HOR, charge 0; SMILES *O
- sn-glycerol 3-phosphate [sn-glycerol 3-phosphate(2−)]: CHEBI:57597; formula C3H7O6P, charge -2; SMILES O=P([O-])([O-])OC[C@H](O)CO
- H(+) [hydron]: CHEBI:15378; formula H, charge 1; SMILES [H+]
Reaction SMILES (left to right): *OP(=O)([O-])OC[C@H](O)CO.[H]O[H]>>*O.O=P([O-])([O-])OC[C@H](O)CO.[H+]
Status: approved, chemically balanced.
General form of 3 reaction(s):
- sn-glycero-3-phosphoethanolamine + H2O = ethanolamine + sn-glycerol 3-phosphate + H(+) (RHEA:29319)
- sn-glycero-3-phospho-L-serine + H2O = sn-glycerol 3-phosphate + L-serine + H(+) (RHEA:29875)
- sn-glycero-3-phospho-(1'-rac-glycerol) + H2O = sn-glycerol 3-phosphate + glycerol + H(+) (RHEA:29907)

Enzymes curated in Swiss-Prot (28 proteins, 13 organisms):
- Arabidopsis thaliana (Mouse-ear cress): LRK10L-2.6 (D7SFH9; by similarity); GDPD4 (F4I8H8; by similarity); GDPDL5 (F4JEQ1; by similarity); GDPD3 (Q680A6; by similarity); GDPDL1 (Q7Y208; experimental; PMID:21323773); GDPD5 (Q9C907; by similarity); GDPDL6 (Q9FGT9; by similarity); GDPDL4 (Q9FJ62; by similarity); GDPD2 (Q9FLM1; by similarity); GDPDL7 (Q9LVN0; by similarity); GDPD6 (Q9SD81; by similarity); GDPD1 (Q9SGA2; experimental; PMID:21323773); GDPDL3 (Q9SZ11; by similarity)
- Bacillus subtilis (strain 168): yhdW (O07592; by similarity); glpQ (P37965; experimental; PMID:27780866)
- Caldanaerobacter subterraneus subsp. tengcongensis (strain DSM 15242 / JCM 11007 / NBRC 100824 / MB4) (Thermoanaerobacter tengcongensis): UgpQ (Q8RB32; experimental; PMID:18214974)
- Escherichia coli (strain K12): glpQ (P09394; experimental; PMID:2829735); ugpQ (P10908; experimental; PMID:18083802)
- Klebsiella aerogenes (Enterobacter aerogenes): gpdQ (Q6XBH1; experimental; PMID:14711669)
- Arcobacter nitrofigilis (strain ATCC 33309 / DSM 7299 / CCUG 15893 / LMG 7604 / NCTC 12251 / CI) (Campylobacter nitrofigilis): gpdQ (D5V0N9; by similarity)
- Bacillus altitudinis: bagdpd (A0A8F4N283; curator inference; PMID:33758739)
- Enterobacter lignolyticus (strain SCF1): gpdQ (E3GCF1; by similarity)
- Haemophilus influenzae (strain ATCC 51907 / DSM 11121 / KW20 / Rd): glpQ (Q06282)
- Mycobacterium tuberculosis (strain ATCC 25618 / H37Rv): glpQ2 (O07244; curator inference); glpQ1 (P9WMU3; by similarity)
- Mycobacterium tuberculosis (strain CDC 1551 / Oshkosh): glpQ1 (P9WMU2; by similarity)
- Streptomyces avermitilis (strain ATCC 31267 / DSM 46492 / JCM 5070 / NBRC 14893 / NCIMB 12804 / NRRL 8165 / MA-4680): gpdQ (Q93GX3; by similarity)
- Treponema pallidum (strain DSM 117211 / Nichols): glpQ (O30405)

Literature: PMID:6304089, PMID:21323773, PMID:18083802, PMID:2829735

Enzyme classification: EC 3.1.4.46, glycerophosphodiester phosphodiesterase
Gene Ontology function: GO:0008889 glycerophosphodiester phosphodiesterase activity
Cross-references: EcoCyc GLYCPDIESTER-RXN; MetaCyc GLYCPDIESTER-RXN; KEGG R00857
Rhea entry RHEA:12969.
